Heterogeneous nuclear ribonucleoprotein A0 (gene HNRPA0, UniProt A1L532, BMDBP01708)

Organism: Bos taurus
Type: enzyme
General function: Involved in nucleic acid binding

Associated metabolites:
trans-Aconitic acid